SLC10A7 (Homo sapiens): relations recorded in Comparative Toxicogenomics Database
Pathway Commons computed the links between genes from records about chemicals. Many just mean that two genes share a chemical or a treatment in the cited papers.

SLC10A7 has its expression controlled by NOG [PMID 27188386].
SLC10A7 is affected by (-)-epigallocatechin 3-gallate [PMID 22079256]; 17beta-hydroxy-5alpha-androstan-3-one [PMID 29581250]; 2,3,7,8-tetrachlorodibenzodioxine [PMID 21570461, 22298810]; 4,4'-sulfonyldiphenol [PMID 31601247]; FR900359 [PMID 37730182]; Lactic Acid [PMID 30851411]; O-methyleugenol [PMID 32234424]; aflatoxin B1 [PMID 27153756]; all-trans-retinoic acid [PMID 21934132]; aristolochic acid A [PMID 33212167]; benzo[a]pyrene [PMID 20064835]; bisphenol A [PMID 30816183, 32528016, 36232920]; bortezomib [PMID 20977926]; calcitriol [PMID 21592394]; chenodeoxycholic acid [PMID 33819548]; cisplatin [PMID 27392435]; cyclosporin A [PMID 25562108, 33819548]; deoxycholic acid [PMID 33819548]; dorsomorphin [PMID 27188386]; doxorubicin [PMID 29803840]; glycochenodeoxycholic acid [PMID 33819548]; glycocholic acid [PMID 33819548]; glycodeoxycholic acid [PMID 33819548]; methylmercury chloride [PMID 28001369]; nefazodone [PMID 33819548].
SLC10A7 is affected by paracetamol [PMID 33819548]; potassium chromate [PMID 22079256]; sunitinib [PMID 31533062]; testosterone [PMID 21592394]; thimerosal [PMID 27188386]; valproic acid [PMID 23179753, 24935251, 26272509, 27188386, 29154799].